Ortholog: protein-S-isoprenylcysteine O-methyltransferase
KEGG ortholog K00587
Symbol: ICMT, STE14
EC: 2.1.1.100

Reactions catalysed:
S-Adenosyl-L-methionine + Protein C-terminal S-farnesyl-L-cysteine <=> S-Adenosyl-L-homocysteine + Protein C-terminal S-farnesyl-L-cysteine methyl ester (R04496)

Pathways:
Terpenoid backbone biosynthesis (map00900)
Biosynthesis of secondary metabolites (map01110)

Functional classification:
Enzymes > 2. Transferases > 2.1  Transferring one-carbon groups > 2.1.1  Methyltransferases > 2.1.1.100  protein-S-isoprenylcysteine O-methyltransferase

Genes in model organisms:
Homo sapiens (human): ICMT
Mus musculus (house mouse): Icmt
Drosophila melanogaster (fruit fly): Icmt
Caenorhabditis elegans (nematode): icmt-1, M01E11.1
Saccharomyces cerevisiae (budding yeast): STE14
Arabidopsis thaliana (thale cress): ATSTE14B, STE14A
Rattus norvegicus (rat): Icmt
Danio rerio (zebrafish): icmt
Schizosaccharomyces pombe (fission yeast): mam4
Oryza sativa japonica (Japanese rice): 4336894

Cross-references:
COG: COG2020
GO: 0004671

References:
Sapperstein S et al. Nucleotide sequence of the yeast STE14 gene, which encodes farnesylcysteine carboxyl methyltransferase, and demonstration of its essential role in a-factor export. Mol Cell Biol 14:1438-49 (1994) PMID:8289819
Chen Y et al. Isoprenylcysteine carboxy methylation is essential for development in Dictyostelium discoideum. Mol Biol Cell 18:4106-18 (2007) doi:10.1091/mbc.E06-11-1006
Huizinga DH et al. Isoprenylcysteine methylation and demethylation regulate abscisic acid signaling in Arabidopsis. Plant Cell 20:2714-28 (2008) doi:10.1105/tpc.107.053389
